MNXR132610: reaction in the MetaNetX namespace

Reaction: formaldehyde (MNXM1364673) + Histone H3-[monomethyl]K4 (MNXM164831) + H2O2 (MNXM732620) = Histone H3-[dimethyl]K4 (MNXM167923) + O2 (MNXM735438) + H2O (WATER)
Not balanced or not checked.
Compounds:
- formaldehyde (MNXM1364673; chebi:16842), CH2O, charge 0, SMILES [H]C([H])=O
- Histone H3-[monomethyl]K4 (MNXM164831; sabiorkM:29827)
- H2O2 (MNXM732620; chebi:16240), H2O2, charge 0, SMILES [H]OO[H]
- Histone H3-[dimethyl]K4 (MNXM167923; sabiorkM:29828)
- O2 (MNXM735438; chebi:15379), O2, charge 0, SMILES O=O
- H2O (WATER; mnx:WATER), H2O, charge 0, SMILES [H]O[H]
EC numbers: 1.14.11

The same reaction in each source database:
- SABIO-RK 14083: H2O + O2 + Histone H3-[dimethyl]K4 = H2O2 + Formaldehyde + Histone H3-[monomethyl]K4
